Ethinyl Estradiol
Carassius auratus, Comparative Toxicogenomics Database, MeSH D004997

Ethinyl Estradiol results in decreased expression of mRNA:
- ALDOA, BMP15, CP, HIST2H2L, NAE1, NAXE, PCBP2, SCG3, SP1 (PMID 16954407)

Ethinyl Estradiol results in increased expression of mRNA:
- CYP19A1, EGR1, EPDR1, FGB, FGG, GAPDH, PPFIBP2, SRSF1, TNNT3B (PMID 16954407)

Ethinyl Estradiol affects the expression of mRNA:
- NUCB2A (PMID 16954407)
